Procaterol hydrochloride hydrate (JP19)
KEGG drug D05366
Also called: Meptin (TN)

Properties:
- Formula: (C16H22N2O3)2. 2HCl. H2O
- Exact mass: 670.2900
- Mol weight: 671.65

Efficacy:
- Bronchodilator, beta2-Adrenergic receptor agonist

Targets:
- ADRB2

Pathways of the targets:
- Calcium signaling pathway (hsa04020)
- cAMP signaling pathway (hsa04024)
- Neuroactive ligand-receptor interaction (hsa04080)

Metabolism:
- Enzyme: CYP3A4

Class:
- Cardiovascular agent
- DG01456  Adrenergic receptor agonist
- DG01455  beta-Adrenergic receptor agonist
- DG01452  beta2-Adrenergic receptor agonist
- Metabolizing enzyme substrate
- DG01633  CYP3A/CYP3A4 substrate
- DG02913  CYP3A4 substrate

Classification:
- Anatomical Therapeutic Chemical (ATC) classification > R RESPIRATORY SYSTEM > R03 DRUGS FOR OBSTRUCTIVE AIRWAY DISEASES > R03A ADRENERGICS, INHALANTS > R03AC Selective beta-2-adrenoreceptor agonists > R03AC16 Procaterol
- Anatomical Therapeutic Chemical (ATC) classification > R RESPIRATORY SYSTEM > R03 DRUGS FOR OBSTRUCTIVE AIRWAY DISEASES > R03C ADRENERGICS FOR SYSTEMIC USE > R03CC Selective beta-2-adrenoreceptor agonists > R03CC08 Procaterol
- Therapeutic category of drugs in Japan > 2  Agents affecting individual organs > 22  Respiratory organ agents > 225  Bronchodilators > 2259  Others
- Drug groups > Cardiovascular agent > DG01456  Adrenergic receptor agonist > DG01455  beta-Adrenergic receptor agonist > DG01452  beta2-Adrenergic receptor agonist > DG01055  Procaterol
- Drug groups > Metabolizing enzyme substrate > DG01633  CYP3A/CYP3A4 substrate > DG02913  CYP3A4 substrate > DG01055  Procaterol
- Target-based classification of drugs > G Protein-coupled receptors > Rhodopsin family > Adrenaline > ADRB2
- Drugs listed in the Japanese Pharmacopoeia > Chemicals
- Drug metabolizing enzymes and transporters [br08309.html] > Drug metabolizing enzymes

Comment:
- Phenethylamine derivative
- Therapeutic category: 2259
- ATC code: R03AC16 R03CC08
- Chemical structure group: DG01055
- Product (DG01055): D05366<JP>

Cross-references:
- CAS: 81262-93-3
- PubChem: 47207045
- LigandBox: D05366
